MNXR144645: methylene-fatty-acyl-phospholipid synthase, yeast-specific

Reaction: 100 S-adenosyl-L-homocysteine (MNXM1102167) + phosphatidyl-N,N-dimethylethanolamine (MNXM739987) = 100 S-adenosyl-L-methionine (MNXM1363767) + phosphatidyl-N-methylethanolamine (MNXM741386)
Not balanced or not checked.
Compounds:
- S-adenosyl-L-homocysteine (MNXM1102167; chebi:57856), C14H20N6O5S, charge 0, SMILES NC1=NC=NC2=C1N=CN2[C@@H]1O[C@H](CSCC[C@H]([NH3+])C(=O)[O-])[C@@H](O)[C@H]1O
- phosphatidyl-N,N-dimethylethanolamine (MNXM739987; chebi:17152), C9H16NO8P*2, charge 0, SMILES [*]C(=O)OCC(COP(=O)(O)OCCN(C)C)OC([*])=O
- S-adenosyl-L-methionine (MNXM1363767; chebi:59789), C15H23N6O5S, charge 1, SMILES C[S+](CC[C@H]([NH3+])C(=O)[O-])C[C@H]1O[C@@H](N2C=NC3=C2N=CN=C3N)[C@H](O)[C@@H]1O
- phosphatidyl-N-methylethanolamine (MNXM741386; chebi:15958), C8H14NO8P*2, charge 0, SMILES [*]C(=O)OCC(COP(=O)(O)OCCNC)OC([*])=O

The same reaction in each source database:
- ModelSEED rxn09545 (methylene-fatty-acyl-phospholipid synthase, yeast-specific; MFAPS_SC): S-Adenosyl-L-methionine + 0.01 Phosphatidyl-N-methylethanolamine = S-Adenosyl-homocysteine + 0.01 Phosphatidyl-N-dimethylethanolamine
